ABL2: pathway-derived functional interactions
Reactome functional interaction network. Organism: Homo sapiens.

ABL2 is acted on by [expression control] STAT3.
ABL2 is functionally linked, without direction, to [same complex, shared input] CAP1, CAP2, CLASP1, CLASP2, FLT3, FLT3LG, ROBO1, SLIT2.